Different downstream KOR signaling pathways mediate distinct functions
The Role of the Kappa Opioid System in Comorbid Pain and Psychiatric Disorders: Function and Implications. Miao-Jin Ji, et al. Front Neurosci. 2021;15:642493. PMC7943636, F2

Different downstream KOR signaling pathways mediate distinct functions. The G protein-mediated KOR signaling pathway plays an inhibitory role by activating G protein-gated inwardly rectifying potassium channels (Kir3s) and blocking voltage-gated Ca2+ channels. Gα mediates a decrease in cAMP via Gαi and causes ERK phosphorylation (early phase: 5–15 min after agonist treatment). This classic pathway mediates the analgesia induced by KOR ligands. Separately, KOR activation also recruits arrestin and leads to the activation of several kinase cascades including ERK (late phase: 2 h after agonist treatment) and p38, which mediate the adverse effects induced by KOR ligands. Biased KOR agonism of the G protein-dependent pathway should lead to effective analgesia with fewer side effects. Arrows: activation steps, T lines: inhibition of function. Kir3, G protein-gated inwardly rectifying potassium channel; VGCC, voltage-gated Ca2+ channel; P, phosphorylation; cAMP, cyclic adenosine monophosphate; GRK3, G protein-coupled receptor kinase.

Text mining of the figure suggests these Homo sapiens genes: OPRK1, GRK3, SAG, MAPK3, MAPK1, MAPK14, MAPK11, MAPK13, MAPK12
